bdnf (ZFIN:ZDB-GENE-000412-1)
GO-CAM causal activity model. Organism: Danio rerio.

Annotated activities:
- bdnf acts causally upstream of or within multicellular organismal response to stress [expression pattern: PMID 25748166]
- bdnf acts causally upstream of or within brain development [expression pattern: PMID 9641529]
- bdnf acts causally upstream of or within dopaminergic neuron differentiation [mutant phenotype: PMID 24291744]
- bdnf acts causally upstream of or within presynapse assembly [genetic interaction: PMID 28371371]